A lipid-related gene of Drosophila melanogaster (LIPID MAPS Proteome Database).

Similarity: Contains PIPK domain.
GO function: 1-phosphatidylinositol-4-phosphate 5-kinase activity (NAS); 1-phosphatidylinositol-5-phosphate 4-kinase activity (IDA)
GO process: actin filament organization (IMP); cell adhesion (IMP); phosphatidylinositol phosphorylation (IDA); phosphorylation (NAS); positive regulation of cell growth (IMP); positive regulation of multicellular organism growth (IMP); regulation of cell shape (IMP); regulation of TOR signaling (IGI)
GO component: plasma membrane (IDA)
Domains: Phosphatidylinositol-4-phosphate 5-kinase; Phosphatidylinositol-4-phosphate 5-kinase, C-terminal; Phosphatidylinositol-4-phosphate 5-kinase, N-terminal domain; Phosphatidylinositol-4-phosphate 5-kinase, core

Together, these records describe PIP4K, Phosphatidylinositol 5-phosphate 4-kinase (Drosophila melanogaster).